RHEA:68832: (2Z,6Z)-farnesyl diphosphate + H2O = (6Z)-nerolidol + diphosphate

Left side:
- (2Z,6Z)-farnesyl diphosphate [2-cis,6-cis-farnesyl diphosphate(3−)]: CHEBI:60374; formula C15H25O7P2, charge -3; SMILES CC(C)=CCC/C(C)=C\CC/C(C)=C\COP(=O)([O-])OP(=O)([O-])[O-]
- H2O [water]: CHEBI:15377; formula H2O, charge 0; SMILES O
Right side:
- (6Z)-nerolidol: CHEBI:173119; formula C15H26O, charge 0; SMILES C=CC(C)(O)CC/C=C(/C)CCC=C(C)C
- diphosphate [diphosphate(3−)]: CHEBI:33019; formula HO7P2, charge -3; SMILES O=P([O-])([O-])OP(=O)([O-])O
Reaction SMILES (left to right): CC(C)=CCC/C(C)=C\CC/C(C)=C\COP(=O)([O-])OP(=O)([O-])[O-].[H]O[H]>>C=CC(C)(O)CC/C=C(/C)CCC=C(C)C.O=P([O-])([O-])OP(=O)([O-])O
Status: approved, chemically balanced.

Literature: PMID:26936952
